Organism: Homo sapiens
EC: 2.7.10.2
Location: Lipid-anchor; Isoform IB:Nucleus membrane
General function: Involved in non-membrane spanning protein tyrosine kinase activity
Specific function: Protein kinase that regulates key processes linked to cell growth and survival. Regulates cytoskeleton remodeling during cell differentiation, cell division and cell adhesion. Localizes to dynamic actin structures, and phosphorylates CRK and CRKL, DOK1, and other proteins controlling cytoskeleton dynamics. Regulates DNA repair potentially by activating the proapoptotic pathway when the DNA damage is too severe to be repaired. Phosphorylates PSMA7 that leads to an inhibition of proteasomal activity and cell cycle transition blocks
Domains: SH2 (PF00017), SH3_1 (PF00018), Pkinase_Tyr (PF07714), F_actin_bind (PF08919)

## Associated metabolites
Magnesium; Manganese; N-desmethylimatinib (PMID 15799618, 15917650, 15949566, 16153117, 16205964); Dasatinib (PMID 17016423, 17701954, 11752352); Nilotinib (PMID 17929114, 17715389, 16721371, 19920925, 19822896); Adenosine triphosphate; ADP

## Gene Ontology
Function: protein binding; non-membrane spanning protein tyrosine kinase activity; protein tyrosine kinase activity; purine nucleotide binding; protein kinase activity; magnesium ion binding; manganese ion binding; transferase activity; cation binding; metal ion binding; binding; nucleotide binding; catalytic activity; ion binding; protein-tyrosine kinase activity; transition metal ion binding; transferase activity, transferring phosphorus-containing groups; kinase activity; nucleoside binding; purine nucleoside binding; adenyl nucleotide binding; adenyl ribonucleotide binding; atp binding
Process: intracellular signaling cascade; protein amino acid phosphorylation; peptidyl-tyrosine phosphorylation; biopolymer modification; metabolic process; cellular process; biological regulation; regulation of biological process; cellular metabolic process; regulation of cellular process; signal transduction; biopolymer metabolism; phosphorylation; protein modification; physiological process; metabolism; macromolecule metabolism; cell communication; phosphorus metabolic process; phosphate metabolic process

## References
PMID 15489334, PMID 18669648, PMID 19690332, PMID 18691976, PMID 19369195, PMID 17081983, PMID 19413330, PMID 15164053, PMID 18083107, PMID 17344846, PMID 17192257, PMID 12522270, PMID 16678104, PMID 3021337, PMID 2687768, PMID 7665185, PMID 2825022, PMID 6191223, PMID 7545908, PMID 2542016, PMID 9144171, PMID 10194451, PMID 11374898, PMID 15696159, PMID 1505033, PMID 1281542, PMID 7892170, PMID 8590002, PMID 9698566, PMID 12384576, PMID 12654251, PMID 16424036, PMID 16543148, PMID 16640460, PMID 17164530, PMID 17452790, PMID 19906645, PMID 20357770

Protein: Tyrosine-protein kinase ABL1 (gene ABL1, UniProt P00519, HMDBP01402, locus 9q34.1); also called Abelson murine leukemia viral oncogene homolog 1, Proto-oncogene c-Abl, p150